Underlying mechanism and targeted therapy strategy of miRNAs cross-regulating EMT process through multiple signaling pathways in hepatocellular carcinoma
The underlying mechanism and targeted therapy strategy of miRNAs cross-regulating EMT process through multiple signaling pathways in hepatocellular carcinoma. Juan Chen, et al. Front Mol Biosci. 2024;11(NA). PMC10995332, F2

Multiple miRNAs regulate the activity of the Wnt/β-catenin signaling pathway by targeting some genes in the Wnt/β-catenin signaling pathway, including Wnt3 a, FDZ7, Axin, β-catenin and other proteins, thereby activating or blocking the EMT process of liver cancer cells

Automatic matches of the figure's words to Homo sapiens gene names (unchecked): WNT1, MIR298, FZD7, WNT3A, RAC1, CTNNB1, APC, MIR1246, NKD1, NLK, MYC, LEF1, CD44
